YNCD0006W (SGD:S000006721)
GO-CAM causal activity model. Organism: Saccharomyces cerevisiae S288C.

Annotated activities:
- YNCD0006W acts in regulation of translation in response to stress [PMID 27609601]
- YNCD0006W acts in translational elongation [PMID 9023104]
- YNCD0006W has ribosome binding [PMID 27609601]
- YNCD0006W has translation repressor activity [PMID 27609601]
- YNCD0006W has triplet codon-amino acid adaptor activity [PMID 9023104]
Other statements:
- YNCD0006W (located in cytosol) [PMID 9023104]